Curated chemical-gene interactions, Comparative Toxicogenomics Database
Organism: organism not stated

The compound results in decreased activity of protein:
- CASP1 (PMID 16927020)

Interactions in context:
- the compound inhibits the reaction [CASP1 protein results in increased cleavage of DFFA protein] (PMID 10903723)

Compound: L 709049 (MeSH C096429)
